A pathway in Homo sapiens.

Interactions:
- PDGFRB -> PIK3CA {P}
- PDGFRB -> GRB2
- PDGFRB -> JAK2 {P}
- PDGFRB -> PKR (EIF2AK2)
- PDGFRB -> JAK1 {P at Tyr701, P}
- PIK3CA {P} -> GRB1 (PIK3R1) {P}
- PIK3CA {P} -> PLCG1 {P}
- GRB1 (PIK3R1) {P} -> PLCG1 {P}
- PLCG1 {P} -> PRKCA {P at Thr638}
- PRKCA {P at Thr638} -> ERK1 (MAPK3) {P at Tyr204, P at Thr202}
- ERK1 (MAPK3) {P at Tyr204, P at Thr202} -> ELK1 [nucleus]
- ELK1 [nucleus] binds SRF {P} [nucleus]
- GRB2 -> SHC1 {P}
- SHC1 {P} -> SOS1 {P}
- SOS1 {P} -> RASA1 {P}
- RASA1 {P} -> HRAS {P}
- HRAS {P} -> RAF1 {P at Thr491, P at Ser338}
- HRAS {P} -> MEKK (MAP3K1) {P}
- RAF1 {P at Thr491, P at Ser338} -> MEKK (MAP3K1) {P}
- MEKK (MAP3K1) {P} -> MEK1 (MAP2K1)
- MEK1 (MAP2K1) -> JNK1 (MAPK8)
- JNK1 (MAPK8) -> JUN {P at Ser73, P at Ser63, P at Thr91, P at Thr93} [nucleus]
- JUN {P at Ser73, P at Ser63, P at Thr91, P at Thr93} [nucleus] binds FOS [nucleus]
- JAK2 {P} -> STAT3 {P at Tyr705}
- PKR (EIF2AK2) -> STAT3 {P at Tyr705}
- JAK1 {P at Tyr701, P} -> STAT3 {P at Tyr705}
- JAK1 {P at Tyr701, P} -> PRKCB {P}
- JAK1 {P at Tyr701, P} -> STAT1 {P at Ser727}
- JAK1 {P at Tyr701, P} -> STAT5B {P at Tyr699}
- PRKCB {P} -> ERK1 (MAPK3) {P at Tyr204, P at Thr202}
- PRKCB {P} -> STAT6
- STAT1 {P at Ser727} -> STAT5A {P}
- JNKK1 (MAP2K4) {P} -> JNK1 (MAPK8)

Genes and proteins (29): PIK3CA, PDGFRB, PLCG1, PRKCA, MAPK3, PIK3R1, JAK1, PRKCB, STAT6, JAK2, EIF2AK2, STAT3, STAT1, STAT5A, GRB2, HRAS, SOS1, SHC1, RASA1, MAP3K1, MAP2K1, STAT5B, MAPK8, MAP2K4, RAF1, ELK1, SRF, FOS, JUN

This is the pathway: PDGFR-beta pathway
Organism: Homo sapiens. WikiPathways WP3972.
Classified as: cancer pathway; signaling pathway; ovarian cancer pathway; ovarian cancer

Simplified PDGFR-beta pathway, based on figure 7B from Zhang et al. 

Platelet-derived growth factor receptors (PDGFR) are cell surface tyrosine kinase receptors for members of the platelet-derived growth factor (PDGF) family. PDGF subunits -A and -B are important factors regulating cell proliferation, cellular differentiation, cell growth, development and many diseases including cancer. There are two forms of the PDGFR, alpha and beta each encoded by a different gene. Depending on which growth factor is bound, PDGFR homo- or heterodimerizes. 
Source: Wikipedia
Protein phosphorylation sites were added based on information from PhosphoSitePlus (R), www.phosphosite.org.

Diagram labels: Extracellular; Cytoplasm; Nucleus
References:
- Hornbeck PV et al. (2015) PhosphoSitePlus, 2014: mutations, PTMs and recalibrations. Nucleic Acids Res. PMID 25514926
- Zhang H et al. (2016) Integrated Proteogenomic Characterization of Human High-Grade Serous Ovarian Cancer. Cell. PMID 27372738